Signaling by SCF-KIT

Organism: Homo sapiens
Source: Reactome R-HSA-1433557

Stem cell factor (SCF) is a growth factor with membrane bound and soluble forms. It is expressed by fibroblasts and endothelial cells throughout the body, promoting proliferation, migration, survival and differentiation of hematopoetic progenitors, melanocytes and germ cells.(Linnekin 1999, Ronnstrand 2004, Lennartsson and Ronnstrand 2006). The receptor for SCF is KIT, a tyrosine kinase receptor (RTK) closely related to the receptors for platelet derived growth factor receptor, colony stimulating factor 1 (Linnekin 1999) and Flt3 (Rosnet et al. 1991). Four isoforms of c-Kit have been identified in humans. Alternative splicing results in isoforms of KIT differing in the presence or absence of four residues (GNNK) in the extracellular region. This occurs due to the use of an alternate 5' splice donor site. These GNNK+ and GNNK- variants are co-expressed in most tissues; the GNNK- form predominates and was more strongly tyrosine-phosphorylated and more rapidly internalized (Ronnstrand 2004). There are also splice variants that arise from alternative usage of splice acceptor site resulting in the presence or absence of a serine residue (Crosier et al., 1993). Finally, there is an alternative shorter transcript of KIT expressed in postmeiotic germ cells in the testis which encodes a truncated KIT consisting only of the second part of the kinase domain and thus lackig the extracellular and transmembrane domains as well as the first part of the kinase domain (Rossi et al. 1991). Binding of SCF homodimers to KIT results in KIT homodimerization followed by activation of its intrinsic tyrosine kinase activity. KIT stimulation activates a wide array of signalling pathways including MAPK, PI3K and JAK/STAT (Reber et al. 2006, Ronnstrand 2004). Defects of KIT in humans are associated with different genetic diseases and also in several types of cancers like mast cell leukaemia, germ cell tumours, certain subtypes of malignant melanoma and gastrointestinal tumours.
References, PMID: 15526160, 19540337, 16475976, 2004790, 16483568, 7688988, 17350321

Parent pathway: Signaling by Receptor Tyrosine Kinases
Child pathways:
- Regulation of KIT signaling

Steps, following the curated links (steps without a link are placed after those that make their inputs):

1. Processing of SCF isoform 1
KITLG-1 [plasma membrane] -> KITLG-1(192-273) [extracellular region] + sSCF (KITLG) [extracellular region]
Catalyst: Endopeptidases for SCF processing [extracellular region], endopeptidase activity
SCF exists as two alternatively spliced variants, a soluble form and a membrane-bound form differing in one exon (exon 6). Both isoforms are initially membrane bound with an extracellular domain, a transmembrane segment and an intracellular region. The longer isoform is rapidly cleaved to generate a 165 aa soluble protein knows as sSCF. The SCF transcript that lacks exon 6 encodes a glycoprotein that remains membrane-bound (mSCF). Both mSCF and sSCF are bioactive but different in their efficacy in c-kit activation.
Proteases including matrix metalloprotease-9 (Heissig et al., 2002), Chymase-1 (Longley et al., 1997) and several members of the ADAMs family (Kawaguchi et al, 2007; Amour et al, 2002; Chesneau et al, 2003; Mohan et al, 2002; Roghani et al, 1999; Zou et al, 2004) have been suggested to have a role in the processing of sSCF.
Where:
  Endopeptidases for SCF processing = any of CMA1, MMP9(107-707)
References, PMID: 15526160, 17344430, 12062105, 9256427
Followed by: step 2

2. Dimerization of sSCF
2 sSCF (KITLG) -> sSCF dimer
Takes place in: extracellular region
sSCF exists as noncovalently associated homodimer composed of two monomers interacting head-to-head to form an elongated, slightly bent dimer. Dimerization of sSCF is a dynamic process and it may play a regulatory role in the dimerization and activation of KIT (Zhang et al, 2000; Philo et al, 1996).
Where:
  sSCF dimer = complex of 2 sSCF (KITLG)
References, PMID: 8636116, 10884405
Followed by: step 3

3. Interaction of KIT and sSCF
KIT [plasma membrane] + sSCF dimer [extracellular region] -> KIT:sSCF dimer [plasma membrane]
Two human isoforms of KIT have been identified, resulting from alternative splicing. They are characterized by the presence or absence of a tetrapeptide sequence (GNNK 510-513 aa) in the extracellular part of the juxtamembrane region and designated GNNK+ (Kit) or GNNK- (KitA) (Piao et al. 1994). The isoforms are co-expressed in most tisuues, with the GNNK- form predominating (Reith et al. 1991). No difference in ligand affinity was observed (Caruana et al. 1999).
KIT belongs to the type III tyrosine kinase receptor family, with five extracellular immunoglobulin (Ig)-like domains, a single transmembrane region, an inhibitory cytoplasmic juxtamembrane domain, and a split cytoplasmic kinase domain separated by a kinase insert segment and a cytoplasmic tail (Mol et al. 2003).
Signaling by KIT occurs following SCF binding. SCF homodimers binds to the first three Ig-like domains of KIT in the regions between aa L104-D122 and R146-D153 (Mendiaz et al. 1996, Matous et al. 1996) which leads to dimerization which is further stabilized by Ig-like domains 3-4 (Yuzawa et al., 2007).
Where:
  KIT:sSCF dimer = complex of KIT, sSCF dimer
References, PMID: 12824176, 8636116, 7506952, 1714377, 10523834, 16737840, 10884405, 7680037, 17662946, 8695790, 8774734, 1375232, 9045650
Followed by: step 4

4. Dimerization of KIT upon SCF binding
KIT:sSCF dimer + KIT -> KIT:sSCF dimer:KIT
Takes place in: plasma membrane
Binding of the SCF dimer to KIT rapidly triggers KIT dimerization and autophosphorylation. It is thought that one SCF dimer binds simultaneously to two KIT monomers. The fourth Ig-like domain of KIT contains the dimerisation site; deletion of this domain completely abolishes KIT dimerisation and subsequent downstream signaling (Edling et al. 2007, Blechman et al. 1995). KIT dimerization is a crucial initial step in the SCF signal transduction process.
Where:
  KIT:sSCF dimer:KIT = complex of 2 KIT, sSCF dimer
References, PMID: 8636116, 17255936, 17662946, 7529140, 17350321, 9045650, 9446650
Followed by: step 5, step 28

5. Autophosphorylation of KIT
KIT:sSCF dimer:KIT [plasma membrane] + 14 ATP [cytosol] -> 14 ADP [cytosol] + p-KIT complex [plasma membrane]
Catalyst: KIT:sSCF dimer:KIT [plasma membrane], protein tyrosine kinase activity (EC 2.7.10.2)
Inhibitors (-): p-KIT (S741,746):PKC alpha [plasma membrane] | KIT:type II TKIs [plasma membrane] (active unit: type II KIT binding TKIs) | KIT:sSCF dimer:KIT:type I KIT binding TKIs: [plasma membrane] (active unit: type I KIT binding TKIs) | KIT:ripretinib [plasma membrane] (active unit: DCC2618)
The cytoplasmic domain of KIT contains a bipartite kinase domain separated by 77 residues. The first part of the catalytic domain contains the ATP binding region while the second part contains an activation loop. Both parts of the domain have a number of possible autophosphorylation sites. In contrast to many other tyrosine kinases, autophosphorylation of the activation loop does not seem to be involved in the activation of the kinase activity nor it is required for full kinase activity (DiNitto et al. 2010). Instead, phosphorylation sites in the juxtamembrane region are important for activation of the kinase activity. The dimerized KIT acts as both enzyme and substrate for itself and autophosphorylates these specific tyrosine residues with in the kinases domains in trans as well as tyrosine residues outside the kinase domain. The resulting phosphotyrosine residues serve as docking sites for a number of signal transduction molecules containing Src-homology 2 (SH2) and phosphotyrosine-binding (PTB) domains. A majority of the autophosphorylation sites reside outside the kinase domain.
Where:
  p-KIT complex = complex of 2 p-7Y-KIT, sSCF dimer
  p-7Y-KIT: with O4'-phospho-L-tyrosine at 568, O4'-phospho-L-tyrosine at 570, O4'-phospho-L-tyrosine at 703, O4'-phospho-L-tyrosine at 721, O4'-phospho-L-tyrosine at 730, O4'-phospho-L-tyrosine at 823, O4'-phospho-L-tyrosine at 936
  p-KIT (S741,746):PKC alpha = complex of p-S741,S746-KIT, PRKCA
  p-S741,S746-KIT: with O-phospho-L-serine at 741, O-phospho-L-serine at 746
  KIT:type II TKIs = complex of type II KIT binding TKIs, KIT
  type II KIT binding TKIs = any of imatinib, Sutent, regorafenib, sorafenib, AMN107, AP24534, AB1010, dasatinib, XL184, Inlyta®, E7080
  imatinib = imatinib [Guide to Pharmacology:5687]
  Sutent = sunitinib [Guide to Pharmacology:5713]
  regorafenib = regorafenib [Guide to Pharmacology:5891]
  sorafenib = sorafenib [Guide to Pharmacology:5711]
  AMN107 = nilotinib [Guide to Pharmacology:5697]
  AP24534 = ponatinib [Guide to Pharmacology:5890]
  AB1010 = masitinib [Guide to Pharmacology:5656]
  dasatinib = dasatinib [Guide to Pharmacology:5678]
  XL184 = cabozantinib [Guide to Pharmacology:5887]
  Inlyta® = axitinib [Guide to Pharmacology:5659]
  E7080 = lenvatinib [Guide to Pharmacology:7426]
  KIT:sSCF dimer:KIT:type I KIT binding TKIs: = complex of KIT:sSCF dimer:KIT, type I KIT binding TKIs
  type I KIT binding TKIs = any of TKI258, PKC412, BLU285
  TKI258 = dovitinib [Guide to Pharmacology:5962]
  PKC412 = midostaurin [Guide to Pharmacology:5702]
  BLU285 = avapritinib [Guide to Pharmacology:10368]
  KIT:ripretinib = complex of KIT, DCC2618
  DCC2618 = ripretinib [Guide to Pharmacology:9175]
References, PMID: 12824176, 7509796, 10377264, 9038210, 16129412, 20147452
Followed by: step 24, step 20, step 27, step 26, step 6

6. Interaction of Src family kinases with p-KIT
Src family tyrosine kinases (SFKs) [cytosol] + p-KIT complex [plasma membrane] -> SFKs:p-KIT complex [plasma membrane]
Binding of SCF to KIT induces the activation and rapid increase in kinase activity of multiple Src family kinases (SFK), including Src, Lck, Tec, Fyn, and Lyn (Timokhina et al. 1998, Krystal et al. 1998, Linnekin et al. 1997, Lennartsson et al. 1999, Tang et al. 1994, Samayawardhena et al. 2007). The tyrosine residues Y568 and Y570 in KIT juxtamembrane region are involved in the association of SFKs (Price et al. 1997).
SFKs recruited to KIT induce proliferation and chemotaxis in primary hematopoietic progenitor cells or bone marrow derived mast cells (O'Laughlin-Bunner et al. 2001). SCF activated SFKs also mediate a critical signal for lymphocyte development (Agosti et al. 2004). Timokhina et al. demonstrated that Src kinase and PI3-kinase signaling pathways converge to activate Rac1 and JNK after SCF stimulation in BMMC, promoting cell proliferation (Timokhina et al., 1998, Reber et al. 2006 ).
Where:
  Src family tyrosine kinases (SFKs) = any of Fyn, LYN, YES1, SRC-1, LCK
  SFKs:p-KIT complex = complex of Src family tyrosine kinases (SFKs), p-KIT complex
References, PMID: 16483568, 9799234
Followed by: step 19, step 13, step 22, step 7

7. SHP2 interacts with p-KIT
SFKs:p-KIT complex [plasma membrane] + PTPN11 [cytosol] -> SHP2:SFKs:p-KIT:sSCF dimer:p-KIT [plasma membrane]
SHP2 is a protein tyrosine phosphatase (PTP) with two NH2-terminal SH2 domains, a PTP domain, a -COOH tail with two tyrosyl phosphorylation sites at Y546 and Y584, and an interposed proline-rich domain. SHP2 binds to activated KIT on tyrosine-568 in the juxtamembrane region, which also constitutes the docking site for a number of other signal transduction molecules, such as SFKs, Csk homologous kinase (CHK), CBL, LNK and Adapter protein with PH and SH2 domains (APS) (Kozlowski et al. 1998, Price et al. 1997, Gueller et al. 2008).
Where:
  SHP2:SFKs:p-KIT:sSCF dimer:p-KIT = complex of SFKs:p-KIT complex, PTPN11
References, PMID: 18588518, 7523381, 15526160, 9528781, 9038210
Followed by: step 8

8. Phosphorylation of SHP2 by SFKs
SHP2:SFKs:p-KIT:sSCF dimer:p-KIT [plasma membrane] + 2 ATP [cytosol] -> 2 ADP [cytosol] + p-SHP2:p-KIT complex [plasma membrane]
Catalyst: SHP2:SFKs:p-KIT:sSCF dimer:p-KIT [plasma membrane], protein tyrosine kinase activity (active unit: Src family tyrosine kinases (SFKs)) (EC 2.7.10.2)
Following association with KIT, Tauchi et al. had observed phosphorylation of SHP2 (Tauchi et al. 1994). Tyrosine residues Y546 and Y584 (usually referred to as Y542 and Y580 in literature based on the short isoform) are the major sites of SHP2 tyrosyl phosphorylation. Src family kinases (SFKs) are candidates for this phosphorylation (Araki et al. 2003). The phosphorylated tyrosine residues on SHP2 can recruit the adapter protein GRB2 (Tauchi et al. 1994), but it is unclear whether GRB2 binding to SHP2 is important for KIT mediated SHP2 signaling or whether the effect of SHP2 on the RAS/ERK pathway goes through its catalytic activity.
Where:
  p-SHP2:p-KIT complex = complex of SFKs:p-KIT complex, p-Y542,Y580-PTPN11
  p-Y542,Y580-PTPN11: with O4'-phospho-L-tyrosine at 542, O4'-phospho-L-tyrosine at 580
References, PMID: 7523381, 12923167
Followed by: step 9

9. GRB2 is indirectly recruited to p-KIT through SHP2
GRB2-1 [cytosol] + p-SHP2:p-KIT complex [plasma membrane] -> GRB2:p-SHP2:p-KIT complex [plasma membrane]
GRB2 can be recruited indirectly to KIT through SHP2 (Tauchi et al. 1994). Y279, Y304, Y546 and Y584 (usually referred to as Y542 and Y580 in literature based on the SHP2 short isoform) are the potential sites of SHP2 tyrosyl phosphorylation and that Y546 is the major GRB2 binding site (Feng, et al. 1993, Araki, et al. 2003). This brings Grb2:SOS1 into proximity with the plasma membrane, where it can activate Ras.
Where:
  GRB2:p-SHP2:p-KIT complex = complex of GRB2-1, p-SHP2:p-KIT complex
References, PMID: 7523381, 10523831, 11707405
Followed by: step 10, step 25

10. Indirect recruitment of GAB2 to p-KIT
GRB2:p-SHP2:p-KIT complex [plasma membrane] + GAB2 [cytosol] -> GAB2:GRB2:p-SHP2:p-KIT complex [plasma membrane]
The scaffolding adapter GAB2 plays a role in KIT dependent PI3K/AKT activation. GAB2 interacts with KIT indirectly via the adapter protein GRB2 which is bound to KIT on phosphorylated Y703 and Y936 (Sun et al. 2008, Yu et al. 2006).
Where:
  GAB2:GRB2:p-SHP2:p-KIT complex = complex of GRB2:p-SHP2:p-KIT complex, GAB2
References, PMID: 16873377, 18697750
Followed by: step 11

11. Phosphorylation of GAB2 by SFKs
GAB2:GRB2:p-SHP2:p-KIT complex [plasma membrane] + ATP [cytosol] -> p(Y)-GAB2:GRB2:p-SHP2:p-KIT complex [plasma membrane] + ADP [cytosol]
Catalyst: GAB2:GRB2:p-SHP2:p-KIT complex [plasma membrane], protein tyrosine kinase activity (active unit: Src family tyrosine kinases (SFKs)) (EC 2.7.10.2)
GAB2 bound to GRB2 on KIT is then phosphorylated on a number of tyrosine residues through the action of Src family kinases (SFKs).
Where:
  p(Y)-GAB2:GRB2:p-SHP2:p-KIT complex = complex of GRB2:p-SHP2:p-KIT complex, p-Y-GAB2
  p-Y-GAB2: with O4'-phospho-L-tyrosine
References, PMID: 18697750
Followed by: step 12

12. Indirect recruitment of PI3K to KIT via p(Y)-GAB2
p(Y)-GAB2:GRB2:p-SHP2:p-KIT complex [plasma membrane] + PI3K alpha [cytosol] -> PI3K:p(Y)-GAB2:GRB2:p-SHP2:p-KIT complex [plasma membrane]
Phosphorylated GAB2 recruits the p85 subunit of the PI3K complex and activates the PI3K/AKT pathway. This is one of two mechanisms described for the recruitment of PI3K to KIT.
Where:
  PI3K alpha = complex of PIK3CA, PI3K-regulatory subunits
  PI3K-regulatory subunits = any of PIK3R1, PIK3R2, PIK3R3
  PI3K:p(Y)-GAB2:GRB2:p-SHP2:p-KIT complex = complex of GRB2:p-SHP2:p-KIT complex, PI3K alpha, p-Y-GAB2
References, PMID: 18697750
Followed by: step 21

13. JAK2 binds to p-KIT
2 JAK2 [cytosol] + SFKs:p-KIT complex [plasma membrane] -> JAK2:SFKS:p-KIT complex [plasma membrane]
Janus kinase 2 (JAK2) plays an important role in SCF-induced proliferation (Radosevic et al. 2004). JAK2 was observed to pre-associate with KIT, with increased association after SCF stimulation of KIT (Weiler et al. 1996).
Where:
  JAK2:SFKS:p-KIT complex = complex of 2 JAK2, SFKs:p-KIT complex
References, PMID: 15102475, 8611693
Followed by: step 14

14. Phosphorylation of JAK2
JAK2:SFKS:p-KIT complex [plasma membrane] + 2 ATP [cytosol] -> 2 ADP [cytosol] + p-JAK2:SFKs:p-KIT complex [plasma membrane]
Catalyst: JAK2:SFKS:p-KIT complex [plasma membrane], protein tyrosine kinase activity (active unit: JAK2) (EC 2.7.10.2)
SCF induces rapid and transient autophosphorylation of JAK2 bound to c-KIT. JAKs bound to activated, dimerized receptors cross-phosphorylate and thereby activate each other. Multiple phosphorylation sites have been identified in JAK2 (tyrosines 221, 570, 868, 966, 972, 1007 and 1008 ). Phosphorylation of tyrosine 1007 is essential for kinase activity (Feng et al 1997, Argetsinger et al. 2004, 2010). Tyrosine 1007 is in the activation loop and phosphorylation allows access of the catalytic loop to the ATP in the ATP binding domain. Of all the predicted phoshorylation sites only the critical tyrosine 1007 is represented in the reaction.
Where:
  p-JAK2:SFKs:p-KIT complex = complex of 2 p-Y1007-JAK2, SFKs:p-KIT complex
  p-Y1007-JAK2: with O4'-phospho-L-tyrosine at 1007
References, PMID: 9111318, 20304997, 15143187, 8611693
Followed by: step 15

15. Recruitment of STATs
p-JAK2:SFKs:p-KIT complex [plasma membrane] + 2 STATs [cytosol] -> p-JAK2:SFKs:p-KIT complex:STATs [plasma membrane]
Activation of KIT mediates the recruitment of and association with STAT1alpha, STAT3, STAT5A and STAT5B (Deberry et al. 1997, Brizzi et al. 1999, Rönnstrand 2004).
Where:
  STATs = any of STAT1, STAT5A, STAT5B, STAT3
  p-JAK2:SFKs:p-KIT complex:STATs = complex of 2 p-Y1007-JAK2, 2 STATs, SFKs:p-KIT complex
References, PMID: 11494148, 10358045, 9355737
Followed by: step 16

16. Phosphorylation of STATs
p-JAK2:SFKs:p-KIT complex:STATs [plasma membrane] + 8 ATP [cytosol] -> 8 ADP [cytosol] + p-JAK2:SFKs:p-KIT complex:p-STATs [plasma membrane]
Catalyst: p-JAK2:SFKs:p-KIT complex:STATs [plasma membrane], protein tyrosine kinase activity (EC 2.7.10.2)
JAK2 activation results in the phosphorylation and activation of STAT1alpha, STAT3, STAT5A and STAT5B (Deberry et al. 1997, Brizzi et al. 1999, Ning et al. 2001, Ronnstrand 2004). STAT family members can be activated by JAK kinases, receptor tyrosine kinases or SFKs. LYN kinase has been identified to have role in SCF-induced phosphorylation of STAT3 (Shivakrupa & Linnekin 2005).
Where:
  p-JAK2:SFKs:p-KIT complex:p-STATs = complex of 2 p-Y1007-JAK2, 2 p-STATs, SFKs:p-KIT complex
  p-STATs = any of p-Y694-STAT5A, p-Y699-STAT5B, p-STAT1-alpha {O4'-phospho-L-tyrosine at 701}, p-Y705-STAT3(1-770)
  p-Y694-STAT5A: with O4'-phospho-L-tyrosine at 694
  p-Y699-STAT5B: with O4'-phospho-L-tyrosine at 699
  p-Y705-STAT3(1-770): with O4'-phospho-L-tyrosine at 705
References, PMID: 15526160, 15451030, 10358045, 9355737
Followed by: step 17

17. Dimerization of STATs
p-JAK2:SFKs:p-KIT complex:p-STATs -> p-JAK2:SFKs:p-KIT complex:p-STAT dimers
Takes place in: plasma membrane
Phosphorylation on tyrosine residues immediately distal to the SH2 domain induces STATs homo- or heterodimerization through phosphotyrosine-SH2 interactions.
Where:
  p-JAK2:SFKs:p-KIT complex:p-STAT dimers = complex of 2 p-Y1007-JAK2, SFKs:p-KIT complex, p-STAT dimer
  p-STAT dimer = complex of 2 p-STATs
References, PMID: 10358045
Followed by: step 18

18. Disassociation and translocation of STATs to the nucleus
p-JAK2:SFKs:p-KIT complex:p-STAT dimers [plasma membrane] -> p-STAT dimers [nucleoplasm] + p-JAK2:SFKs:p-KIT complex [plasma membrane]
After dimerization STAT dimers release from the receptor complex and migrate to the nucleus for DNA binding. STAT5s/STAT1alpha heterodimeric complexes specifically recognize beta-casein promoter region (PIE) (Brizzi et al. 1999). c-Kit dependent JAK/STAT activation is associated with the growth and differentiation of fetal liver haematopoietic progenitor cells (Rönnstrand 2004, Reber et al. 2006).
Where:
  p-STAT dimers = complex of 2 p-STATs
References, PMID: 15526160, 16483568, 10358045

19. Phosphorylation of p-KIT on Y900 by Src kinases
SFKs:p-KIT complex [plasma membrane] + 2 ATP [cytosol] -> 2 ADP [cytosol] + SFKs:p-8Y-KIT:sSCF dimer:p-8Y-KIT [plasma membrane]
Catalyst: SFKs:p-KIT complex [plasma membrane], protein tyrosine kinase activity (active unit: Src family tyrosine kinases (SFKs)) (EC 2.7.10.2)
Src family of tyrosine kinases phosphorylate KIT on Y900 located in the second part of the tyrosine kinase domain. This phosphorylated tyrosine acts as a docking site for p85alpha regulatory subunit of PI3K and the adapter protein CRKII. CRKII does not interact directly with KIT but is recruited indirectly by binding to p85alpha subunit of PI3K. Thus, in this case the p85 subunit acts as an adapter between KIT and CRKII, and not to recruit PI3-kinase. (Lennartsson et al. 2003).
Where:
  SFKs:p-8Y-KIT:sSCF dimer:p-8Y-KIT = complex of Src family tyrosine kinases (SFKs), p-8Y-KIT:sSCF dimer:p-8Y-KIT
  p-8Y-KIT:sSCF dimer:p-8Y-KIT = complex of 2 p-8Y-KIT, sSCF dimer
  p-8Y-KIT: with O4'-phospho-L-tyrosine at 568, O4'-phospho-L-tyrosine at 570, O4'-phospho-L-tyrosine at 703, O4'-phospho-L-tyrosine at 721, O4'-phospho-L-tyrosine at 730, O4'-phospho-L-tyrosine at 823, O4'-phospho-L-tyrosine at 900, O4'-phospho-L-tyrosine at 936
References, PMID: 12878163

20. Direct recruitment of PI3K to p-KIT
p-KIT complex [plasma membrane] + PI3K alpha [cytosol] -> PI3K:p-KIT:sSCF dimer:p-KIT [plasma membrane]
The regulatory subunit (p85) of PI3K interacts directly with phosphorylated Y721 of KIT via one of its SH2 domains. This binding leads to the activation of the catalytic domain (p110) of PI3K. SCF-induced PI3K recruitment mediates AKT activation through phospholipids at the membrane and to subsequent phosphorylation of the pro-apoptotic factor Bad as well as Fox3a.
PI3K activation mediates SCF-induced cell proliferation, survival, differentiation, adhesion, secretion and actin cytoskeletal organization.
Where:
  PI3K:p-KIT:sSCF dimer:p-KIT = complex of p-KIT complex, PI3K alpha
References, PMID: 15526160, 11520784, 16483568, 16129412
Followed by: step 21
Leads on, in another pathway, to: PI3K phosphorylates PIP2 to PIP3 (in PI3K/AKT Signaling)

21. Synthesis of PIP3 from PIP2 by PI3K
PIP2 [plasma membrane] + ATP [cytosol] -> PIP3 [plasma membrane] + ADP [cytosol]
Catalyst: PI3K:p-KIT:sSCF dimer:p-KIT,PI3K:p(Y)-GAB2:GRB2:p-SHP2:p-KIT complex [plasma membrane], 1-phosphatidylinositol-3-kinase activity (active unit: PI3K) (EC 2.7.1.137)
PI3 kinases catalyze the production of phosphatidylinositol-3, 4, 5-triphosphate (PIP3) by phosphorylating phosphatidylinositol-4, 5-bisphosphate (PIP2). PIP3 bound to the inner lipid bilayer of the plasma membrane promotes the recruitment and activation of AKT. Active AKT subsequently phosphorylates the pro-apoptotic factor BAD at Ser136. Phosphorylated BAD binds 14-3-3 proteins, sequestering BAD from interaction with the anti-apoptotic molecule BCL-XL and leaving BCL-Xl free to inhibit BAX-triggered apoptosis. In this way, AKT-mediated BAD phosphorylation promotes cell survival. The alternative route for c-Kit mediated survival is through AKT-mediated phosphorylation and inactivation of the forkhead transcription factor (FoxO3a) (Engstrom et al, 2003; Lennartson et al, 2005).
Where:
  PIP2 = 1-phosphatidyl-1D-myo-inositol 4,5-bisphosphate(5-)
  PIP3 = 1-phosphatidyl-1D-myo-inositol 3,4,5-trisphosphate(7-)
  PI3K:p-KIT:sSCF dimer:p-KIT,PI3K:p(Y)-GAB2:GRB2:p-SHP2:p-KIT complex = any of PI3K:p(Y)-GAB2:GRB2:p-SHP2:p-KIT complex, PI3K:p-KIT:sSCF dimer:p-KIT
References, PMID: 11395417, 12691919, 9651683, 15526160, 12660731, 16483568, 18697750
Followed by: step 22

22. Phosphorylation and activation of VAV1
PIP3 [plasma membrane] + VAV1 [cytosol] + 3 ATP [cytosol] -> 3 ADP [cytosol] + p-VAV1:PIP3 [plasma membrane]
Catalyst: SFKs:p-KIT complex [plasma membrane], protein tyrosine kinase activity (active unit: Src family tyrosine kinases (SFKs)) (EC 2.7.10.2)
The Src and PI3-kinase signaling pathways converge to activate Rac1 and JNK after c-Kit activation, promoting mast cell proliferation but not for suppression of apoptosis (Timokhina et al. 1998). PI3K and Src are considered mediators of c-Kit induced Rac1 activation via the guanine nucleotide exchange factor (GEF) VAV1. Stimulation of c-Kit receptor results in rapid tyrosine phosphorylation of VAV1 (Timokhina et al. 1998).
VAV1 exists in an auto-inhibitory state folded in such a way as to inhibit the GEF activity of its Dbl homology domain (DH) domain. PI3K is thought to modulate the activation of VAV1 by influencing its degree of tyrosine phosphorylation and its recruitment to membrane. VAV1 is recruited to membrane by binding to PtdIns(3,4,5)P3 (PIP3) and this interaction relieves an intramolecular interaction between pleckstrin homology (PH) and DH domains, thus facilitating tyrosine phosphorylation on Y174 and so further opening of the DH/PH domains, binding of Rac-GDP and catalysis (Welch et al, 2003). In VAV1, tyrosine 174 (Y174) binds to the DH domain and inhibits its GEF activity. Src kinases phosphorylate this Y174 and this causes the tyrosine to move away from the DH domain thereby reliving the auto-inhibition.
Where:
  p-VAV1:PIP3 = complex of PIP3, Phosphorylated Vav1
  Phosphorylated Vav1: with O4'-phospho-L-tyrosine at 142, O4'-phospho-L-tyrosine at 160, O4'-phospho-L-tyrosine at 174
References, PMID: 12829242, 1381360, 9799234
Followed by: step 23

23. Activation of RAC1
GTP [cytosol] + RAC1:GDP [cytosol] -> RAC1:GTP [plasma membrane] + GDP [cytosol]
Catalyst: p-VAV1:PIP3 [plasma membrane], guanyl-nucleotide exchange factor activity
Vav1, once activated by PIP3 binding and phosphorylation by Src kinases, stimulates the GDP/GTP exchange activity of Rac. Vav1 is selective for Rac and catalyses exchange of bound GDP for GTP.
Where:
  RAC1:GDP = complex of GDP, RAC1
  RAC1:GTP = complex of GTP, RAC1
References, PMID: 8990121, 9799234

24. GRB2:SOS interacts with p-KIT
GRB2-1:SOS1 [cytosol] + p-KIT complex [plasma membrane] -> GRB2:SOS1:p-KIT complex [plasma membrane]
GRB2 is an adapter protein with one SH2 domain and two SH3 domains. It exists in part as a preformed complex with the RAS GDP/GTP exchanger SOS. GRB2 with its SH2 domain binds directly to activated KIT on autophosphorylated sites Y703 and Y936 (Thommes et al. 1999). GRB2 can also be recruited indirectly to KIT by binding KIT downstream signal transduction molecules such as SHP 2, SHC1, GAB1 and GAB2 (Rönnstrand 2004, Linnekin 1999). GRB2:SOS complex bound to KIT then activates the small GTPase protein RAS. It should be noted that not all GRB2 interactions with KIT involve an activation of RAS; GRB2 can also act as an adapter protein for recruiting both GAB2 (Sun et al. 2008) and CBL (Sun et al. 2007) to KIT.
Where:
  GRB2-1:SOS1 = complex of GRB2-1, SOS1
  GRB2:SOS1:p-KIT complex = complex of GRB2-1:SOS1, p-KIT complex
References, PMID: 10582339, 15526160, 17904548, 8950973, 10377264, 16129412, 18697750
Followed by: step 25
Leads on, in another pathway, to: RAS GEFs promote RAS nucleotide exchange (in RAF/MAP kinase cascade)

25. Activation of RAS by p-KIT bound SOS1
p21 RAS:GDP [plasma membrane] + GTP [cytosol] -> GDP [cytosol] + p21 RAS:GTP [plasma membrane]
Catalyst: GRB2:SOS1:p-KIT complex [plasma membrane], guanyl-nucleotide exchange factor activity (active unit: SOS1)
Once recruited to the membrane in response to c-Kit stimulation, Son of sevenless (SOS1) activates the small GTPase protein RAS. SOS1 is a dual specificity guanine nucleotide exchange factor (GEF) that regulates both Ras and Rho family GTPases. SOS1 activates RAS by binding, which induces a conformational change that causes the exchange of GDP for GTP. RAS proteins are membrane-bound GTPases that regulate crucial cellular processes such as growth, proliferation and differentiation. Active RAS-GTP stimulates multiple effector proteins such as RAF-1, which induce a variety of cellular responses including initiation of mitogen activated protein kinase (MAPK) cascade signaling.
Where:
  p21 RAS:GDP = complex of GDP, mature p21 RAS
  mature p21 RAS = any of S-Farn-Me-PalmS KRAS4A, S-Farn-Me PalmS NRAS, S-Farn-Me-2xPalmS HRAS, S-Farn-Me KRAS4B
  S-Farn-Me-PalmS KRAS4A: with S-farnesyl-L-cysteine methyl ester at 186, S-palmitoyl-L-cysteine at 180
  S-Farn-Me PalmS NRAS: with S-farnesyl-L-cysteine methyl ester at 186, S-palmitoyl-L-cysteine at 181
  S-Farn-Me-2xPalmS HRAS: with S-farnesyl-L-cysteine methyl ester at 186, S-palmitoyl-L-cysteine at 181, S-palmitoyl-L-cysteine at 184
  S-Farn-Me KRAS4B: with S-farnesyl-L-cysteine methyl ester at 185
  p21 RAS:GTP = complex of GTP, mature p21 RAS
References, PMID: 1371879, 1721591, 17052120, 16483568, 16129412

26. Interaction of other tyrosine kinases with p-KIT
Tyrosine kinases [cytosol] + p-KIT complex [plasma membrane] -> Tyrosine kinases:p-KIT complex [plasma membrane]
Cytoplasmic tyrosine kinases such as CHK1 (Csk homologous kinase or MATK), FER and FES associate with p-KIT upon SCF stimulation (Price et al, 19997; Jhun et al, 1995; Craig AW, Greer PA, 2002). TEC has been demonstrated to associate with KIT constitutively and is activated by ligand stimulation (Tang et a l. 1994).
Where:
  Tyrosine kinases = any of CHEK1, FER, TEC, FES
  Tyrosine kinases:p-KIT complex = complex of Tyrosine kinases, p-KIT complex
References, PMID: 12192036, 10679268, 7536744, 7526158, 9038210, 16129412

27. Interaction of other adapter proteins with p-KIT
Adapter proteins [cytosol] + p-KIT complex [plasma membrane] -> Adapter proteins:p-KIT complex [plasma membrane]
Adapter proteins GADS, GRAP, GRB7 and GRB10 interact with activated KIT (Liu & McGlade 1998, Feng et al. 1996, Thömmes et al. 1999, Jahn et al. 2002).
Where:
  Adapter proteins = any of GRAP2, GRAP, GRB10, GRB7
  Adapter proteins:p-KIT complex = complex of Adapter proteins, p-KIT complex
References, PMID: 10377264, 11809791, 16129412, 9872323, 8647802

28. KIT binds type I TKIs
KIT:sSCF dimer:KIT [plasma membrane] + type I KIT binding TKIs [cytosol] -> KIT:sSCF dimer:KIT:type I KIT binding TKIs: [plasma membrane]
KIT can be bound and inhibited by class I tyrosine kinase inhibitors including dovitinib and midostaurin, among others. Type I inhibitors bind in the ATP binding site of the active conformation and prevent activation of the kinase (reviewed in Roskoski, 2018; Abbbaspour Babaei et al, 2016).
References, PMID: 29704617, 27536065

29. PTP-RO interacts with p-c-Kit complex
PTPRU + KIT -> PTPRU:KIT
Takes place in: plasma membrane
Tyrosine phosphatase PTPRO associates constitutively with c-Kit independently of SCF stimulation. PTPRO undergoes phosphorylation upon SCF stimulation. The PTPRO binding site on c-Kit and the molecular mechanism by which c-Kit signaling is regulated by PTPRO have not been determined.
Where:
  PTPRU:KIT = complex of PTPRU, KIT
References, PMID: 10397721

30. KIT binds type II TKIs
type II KIT binding TKIs [cytosol] + KIT [plasma membrane] -> KIT:type II TKIs [plasma membrane]
KIT can be bound and inhibited by class II tyrosine kinase inhibitors including imatinib, sunitinib, regorafenib and others. Type II inhibitors bind to the inactive conformation of the kinase and prevent its activation (reviewed in Roskoski, 2018; Abbaspour Babaei et al, 2016; Klug et al, 2018).
References, PMID: 29704617, 27536065, 29964125

31. KIT binds ripretinib
KIT [plasma membrane] + DCC2618 [cytosol] -> KIT:ripretinib [plasma membrane]
Ripretinib is a example of a switch pocket inhibitor, a new type of class II tyrosine kinase inhibitors that is being developed for use against activation and drug resistant mutations in PDGFR and KIT (reviewed in Martin-Broto and Moura, 2020). Switch pocket inhibitors are type II tyrosine kinase inhibitors that force the activation loop (AL) into an inactive conformation, and are therefore active against AL mutants of KIT that are otherwise only sensitive to type I TKIs. Ripretinib is active against mutations affecting extracellular, juxtamembrane, ATP-binding pocket and activation loop domains and is thus the first inhibitor with pan-KIT inhibitory activity. Ripretinib has been successfully studied in TKI-refractory GIST (Smith et al, 2019).
References, PMID: 31085175

Members (sub-pathways included) (43): CBL, CHEK1, CMA1, FER, FES, FYN, GAB2, GRAP, GRAP2, GRB10, GRB2, GRB7, HRAS, JAK2, KIT, KITLG, KRAS, LCK, LYN, MMP9, NRAS, PIK3CA, PIK3R1, PIK3R2, PIK3R3, PRKCA, PTPN11, PTPN6, PTPRU, RAC1, SH2B2, SH2B3, SOCS1, SOCS6, SOS1, SRC, STAT1, STAT3, STAT5A, STAT5B, TEC, VAV1, YES1